Automatic matches of the figure's words to Homo sapiens gene names (unchecked): HBA1, HBA2, HBB, HBD, HBE1, HBG1, HBG2, HBM, HBQ1, HBZ, SGCB, GUCY1A2, GUCY1A1, GUCY1B1, GUCY1B2, MTG1, DECR1, NBL1, CAT, CRAT, SOD1, SOD2, SOD3, GPX1, GPX2, GPX3, GPX4, GPX5, GPX6, GPX7, GPX8

Caption: Nitrite reduction in red blood cells and its integration with NOS pathways under low oxygen tension. Figure created using BioRender.Legend: The schematic depicts the uptake of circulating NO2− into red blood cells and its reduction to bioactive NO by nitrite-reductase systems, including deoxyhemoglobin and, where relevant, xanthine oxidoreductase. This oxygen-independent NO-generating pathway becomes increasingly active when oxygen availability is limited for NOS-dependent NO synthesis, such as during intense physical exercise (Part A). The integration of nitrite-derived NO production with endothelial nitric oxide synthase (NOS) pathways contributes to the maintenance of blood flow in hypoxic tissues and is implicated in exercise-induced cardiovascular adaptations, including post-exercise hypotension (Part B). GTP: Guanosine triphosphate; cGMP: Cyclic guanosine monophosphate; sGC: soluble guanylate cyclase; NADPH: Nicotinamide adenine dinucleotide phosphate (reduced form); ROS: Reactive oxygen species; Nrf2: Nuclear factor erythroid 2–related factor 2; SOD: Superoxide dismutase: CAT: Catalase: GPx: Glutathione peroxidase
Paper: Influence of exercise training on nitric oxide pathways and their physiological effects. Jonas Benjamim, et al. Redox Biol. 2026 Mar;90(NA). PMC12906213, F1
Pathway figure: Nitrite reduction in red blood cells and its integration with NOS pathways under low oxygen tension
